Regulated operon: ansR
Species: Bacillus subtilis 168
Database: DBTBS 4.1

Genes
Genes Synonyms Direction Genome position Function COG ID
ansR
+ 2456990..2457340 COG1396K

Operon evidence: Northern blotting; upstream and downstream genes are on the opposite strand
Reference: Sun D & Setlow P (1993), BSORF
Comments: Northern blotting results in BSORF suggest that ansR is transcribed in the opposite direction as part of the nudF-yqxK-ansAB and the nudF-yqxK-ansAB-yqkIJK transcripts. The terminator proposed by Sun & Setlow, near the ansR stop codon, is not recognized by mfold and lacks a T-stretch.

Promoters

Binding factor Regulation Location Absolute position Binding seq.(cis-element) Experimental evidence
AnsR Negative ND ND ND Fisher SH & Wray LV Jr (2002): DB RG

Terminator

Terminator sequence Absolute position Position from stop codon Free energy [kcal/mol] Downstream of
GAACAGCCATTTCTGTTCCGAAGGCTTTTTTTAGTTTGTC
     >>>>>>>>      <<<<<<
2457488..2457507
148..167
-5.4
ansR
